Role of 14-3-3epsilon (YWHAE) in RIGI signaling pathway (Human)
Organism: Homo sapiens
Type: Gene Ontology causal activity model

Steps, upstream to downstream:
1. pattern recognition receptor activity, enabled by RIGI [direct assay: PMID 19576794]
   occurs in: cytoplasm [PMID 21102435]
   part of: cytoplasmic pattern recognition receptor signaling pathway [PMID 19576794]
   provides input for step 2 (TRIM25 ubiquitin protein ligase activity)

2. ubiquitin protein ligase activity, enabled by TRIM25 [direct assay: PMID 17392790]
   input: RIGI [PMID 17392790]
   occurs in: cytoplasm [PMID 23950712]
   part of: cytoplasmic pattern recognition receptor signaling pathway [PMID 17392790]
   provides input for step 3 (YWHAE signaling adaptor activity) [direct assay: PMID 17392790]

3. signaling adaptor activity, enabled by YWHAE [direct assay: PMID 22607805]
   input: RIGI [PMID 22607805]; MAVS [PMID 22607805]
   occurs in: mitochondrial membrane [PMID 22607805]
   part of: cytoplasmic pattern recognition receptor signaling pathway [PMID 22607805]
   directly positively regulates (+) step 4 (MAVS signaling adaptor activity) [direct assay: PMID 22607805]

4. signaling adaptor activity, enabled by MAVS [direct assay: PMID 20451243]
   occurs in: mitochondrial membrane [PMID 20451243]
   part of: cytoplasmic pattern recognition receptor signaling pathway [PMID 20451243]

Gene products: MAVS, RIGI, TRIM25, YWHAE